NOP16 (Homo sapiens): relations recorded in Comparative Toxicogenomics Database
Gene-to-gene relations here were derived automatically, often by joining two papers through a shared chemical. They need not mean that one gene acts on the other.

NOP16 has its expression controlled by FGF2 [PMID 37664457]; NOG [PMID 27188386]; PIK3CA [PMID 20453058].
NOP16 has its state changed by OGA.
NOP16 is affected by 17beta-estradiol [PMID 31614463]; 2,3,7,8-tetrachlorodibenzodioxine [PMID 22903824]; 4,4'-sulfonyldiphenol [PMID 31945527]; S-(1,2-dichlorovinyl)-L-cysteine [PMID 35811015]; aflatoxin B1 [PMID 27153756]; all-trans-retinoic acid [PMID 16054129, 23724009]; atrazine [PMID 22378314]; benzo[a]pyrene [PMID 20106945, 27901495]; benzo[a]pyrene diol epoxide I [PMID 19150397]; bisphenol A [PMID 21786754, 29275510, 30903817, 37567409]; cadmium atom [PMID 35301059]; cisplatin [PMID 27594783]; cobalt dichloride [PMID 19320972, 19376846]; cyclosporin A [PMID 20106945]; dexamethasone [PMID 12782123]; dioxygen [PMID 26516004]; dorsomorphin [PMID 27188386]; entinostat [PMID 26272509, 27188386]; enzyme inhibitor [PMID 23301498]; ethyl methanesulfonate [PMID 23649840]; formaldehyde [PMID 23649840]; hydrogen peroxide [PMID 20044591]; isotretinoin [PMID 20436886]; lipopolysaccharide [PMID 35811015]; menadione [PMID 20044591].
NOP16 is affected by methyl methanesulfonate [PMID 23649840]; methylisothiazolinone [PMID 31629900]; nickel atom [PMID 25583101]; paracetamol [PMID 21420995]; perfluorononanoic acid [PMID 32588087]; ribonucleotide; sodium arsenite [PMID 34032870]; temozolomide [PMID 31758290]; trichostatin A [PMID 24935251, 26272509, 27188386, 28542535]; valproic acid [PMID 23179753, 25979313, 26272509, 27188386, 28001369].